CADM1 (cell adhesion molecule 1)
Signalling relations curated in SPIKE. Organism: Homo sapiens.

Member of: NECTINs (family)
Interacts with: EPB41L3 (IP) [PMID 16713569]; ATF7IP (Y2H) [PMID 15231748]